Causal activity model. Organism: Mus musculus.

1. activity of Mafb [mutant phenotype: PMID 27208706]
   part of: gene expression (occurs in epidermis; input Flg; input Rptn; input Alox12e; input Smpd3) [PMID 27208706]
2. activity of Mafb [mutant phenotype: PMID 27208706]
   part of: cornified envelope assembly (occurs in epidermis) [PMID 27208706]
3. activity of Mafb [mutant phenotype: PMID 27208706]
   part of: keratinocyte differentiation (occurs in epidermis) [PMID 27208706]
4. activity of Mafb [mutant phenotype: PMID 27208706]
   part of: protein processing (input Flg) [PMID 27208706]
5. activity of Mafb [sequence orthology: PMID 27208706]
   occurs in: nucleus [PMID 27208706]
6. activity of Gata3 [mutant phenotype: PMID 27208706]
   part of: gene expression (input Alox12e; input Smpd3; input Lipe; input Sgpp1) [PMID 27208706]
7. activity of Grhl3 [mutant phenotype: PMID 27208706]
   part of: gene expression (input Far2; input Fmo2; input Alox12e; input Smpd3; input Ecm1; input Gm2a; input Pla2g3; input Alox12b) [PMID 27208706]
8. activity of Klf4 [mutant phenotype: PMID 27208706]
   part of: gene expression (input Far2; input Fmo2; input Alox12e; input Smpd3; input Ecm1; input Gm2a; input Alox12b; input Sgpp1) [PMID 27208706]

Gene products: Alox12b, Alox12e, Ecm1, Far2, Flg, Fmo2, Gata3, Gm2a, Grhl3, Klf4, Lipe, Mafb, Pla2g3, Rptn, Sgpp1, Smpd3

Model: PMID:27208706 mouse